Bagci2008_NO_Apoptosis_modelA (BioModels MODEL1006230064)

Publication: PMID 18509469

This a model from the article:
Computational insights on the competing effects of nitric oxide in regulating apoptosis.
Bagci EZ, Vodovotz Y, Billiar TR, Ermentrout B, Bahar I. PLoS One 2008 May 28;3(5):e2249 18509469 ,
Abstract:
Despite the establishment of the important role of nitric oxide (NO) on apoptosis, a molecular-level understanding of the origin of its dichotomous pro- and anti-apoptotic effects has been elusive. We propose a new mathematical model for simulating the effects of nitric oxide (NO) on apoptosis. The new model integrates mitochondria-dependent apoptotic pathways with NO-related reactions, to gain insights into the regulatory effect of the reactive NO species N(2)O(3), non-heme iron nitrosyl species (FeL(n)NO), and peroxynitrite (ONOO(-)). The biochemical pathways of apoptosis coupled with NO-related reactions are described by ordinary differential equations using mass-action kinetics. In the absence of NO, the model predicts either cell survival or apoptosis (a bistable behavior) with shifts in the onset time of apoptotic response depending on the strength of extracellular stimuli. Computations demonstrate that the relative concentrations of anti- and pro-apoptotic reactive NO species, and their interplay with glutathione, determine the net anti- or pro-apoptotic effects at long time points. Interestingly, transient effects on apoptosis are also observed in these simulations, the duration of which may reach up to hours, despite the eventual convergence to an anti-apoptotic state. Our computations point to the importance of precise timing of NO production and external stimulation in determining the eventual pro- or anti-apoptotic role of NO.
This model was taken from the CellML repository and automatically converted to SBML.
The original model was: Bagci EZ, Vodovotz Y, Billiar TR, Ermentrout B, Bahar I. (2008) - version=1.0
The original CellML model was created by:
Wendy Kang
The University of Auckland


Rules and equations
- d(NO)/dt = r_1NO - r_4NO - 2 * r_12aNO - r_12bNOp + r_12bNOm + r_14NO - r_15NO - r_16NO
- d(CcOX)/dt = -r_15NO
- d(NO_2)/dt = 2 * r_12aNO - r_12bNOp + r_12bNOm
- d(O_2m)/dt = r_2NO - r_4NO - r_5NO - r_10NO
- d(ONOO_m)/dt = r_4NO - r_6NO - r_7NO - r_8NO - r_9NO
- d(GSH)/dt = -r_6NO - r_11NO + 2 * r_m - r_17NO
- d(GSNO)/dt = r_6NO - 2 * r_10NO + r_11NO - r_14NO + r_17NO
- d(N2O3)/dt = -r_11NO + r_12bNOp - r_12bNOm - r_13NO
- d(FeLn)/dt = -r_16NO + r_17NO
- r_1NO = k_1NO
- r_4NO = k_4NO * NO * O_2m
- r_12aNO = k_12aNO * NO^2 * O_2
- r_12bNOp = k_12bNOp * NO_2 * NO
- r_12bNOm = k_12bNOm * N2O3
- r_14NO = k_14NO * GSNO
- r_15NO = k_15NO * CcOX * NO
- r_16NO = k_16NO * FeLn * NO
- r_2NO = k_2NO
- r_5NO = k_5NO * SOD * O_2m
- r_10NO = k_10NO * GSNO^2 * O_2m
- r_6NO = k_6NO * ONOO_m * GSH
- r_7NO = k_7NO * ONOO_m * GPX
- r_8NO = k_8NO * ONOO_m * CO_2
- r_9NO = k_9NO * ONOO_m * Cyt_c
- FeLnNO = FeLn_0 - FeLn
- GSSG = (GSH_0 - GSH - GSNO) / 2
- r_11NO = k_11NO * N2O3 * GSH
- r_m = v_m * GSSG / (k_m + GSSG)
- r_17NO = k_17NO * FeLnNO * GSH
- r_13NO = k_13NO * N2O3

Parameters
NO = 0; O_2 = 35; NO_2 = 0; CcOX = 0.1; O_2m = 0; SOD = 10; ONOO_m = 0; GPX = 5.8; CO_2 = 1000; Cyt_c = 400; GSH = 10000; GSNO = 0
N2O3 = 0; FeLn = 0.05; k_1NO = 1; k_2NO = 0.1; k_4NO = 6700; k_5NO = 2400; k_6NO = 0.00135; k_7NO = 2; k_8NO = 0.058; k_9NO = 0.025; k_10NO = 0.0006; k_11NO = 66
k_12aNO = 6e-06; k_12bNOm = 81000; k_12bNOp = 1100; k_13NO = 1600; v_m = 320; k_m = 50; k_14NO = 0.0002; k_15NO = 100; k_16NO = 1.21; k_17NO = 66; k_17bNO = 0.0002; FeLn_0 = 0.05
GSH_0 = 10000